Acid
KEGG compound C00174

Reactions
  ATP + Acid + Acyl-carrier protein <=> AMP + Diphosphate + Acyl-[acyl-carrier protein] (R07325, EC 6.2.1.-)

Comment
  Generic compound in reaction hierarchy
  "An acid" also means a carboxylic acid (see)

Cross-references
  PubChem: 3474
